Probable N-acetylmuramoyl-L-alanine amidase AmiA (amiA, b2435, UniProt P36548)

Organism: Escherichia coli K-12 MG1655
EC: 3.5.1.28
Location: Secreted (Potential)
General function: Involved in N-acetylmuramoyl-L-alanine amidase activity
Specific function: Hydrolyzes the link between N-acetylmuramoyl residues and L-amino acid residues in certain cell-wall glycopeptides

Pathways
Cationic antimicrobial peptide (CAMP) resistance (eco01503)

Metabolites
L-Alanine; L-alanine-D-glutamate-meso-2,6-diaminoheptanedioate; L-Alanine-D-glutamate-meso-2,6-diaminoheptanedioate-D-alanine; N-Acetyl-D-glucosamine(anhydrous)N-Acetylmuramic acid; N-Acetyl-D-glucosamine(anhydrous)N-Acetylmuramyl-tetrapeptide; N-Acetyl-D-glucosamine(anhydrous)N-Acetylmuramyl-tripeptide; N-Acetyl-D-muramoate; N-Acetylmuramoyl-Ala; Water

Gene Ontology
Function: catalytic activity; hydrolase activity; hydrolase activity, acting on carbon-nitrogen (but not peptide) bonds; hydrolase activity, acting on carbon-nitrogen (but not peptide) bonds, in linear amides; N-acetylmuramoyl-L-alanine amidase activity
Process: aminoglycan metabolic process; carbohydrate metabolic process; glycosaminoglycan metabolic process; metabolic process; peptidoglycan catabolic process; peptidoglycan metabolic process; polysaccharide metabolic process; primary metabolic process

References
PMID 9278503, PMID 16738553, PMID 1903834, PMID 8300522, PMID 17218314, PMID 9205837